Pathway figure: Mechanistic illustration of downregulation of interferon-responsive genes and JAK/STAT1/2 signaling pathway
Paper: Transcriptomic Changes in Response to Form of Selenium on the Interferon-Tau Signaling Mechanism in the Caruncular Tissue of Beef Heifers at Maternal Recognition of Pregnancy. Sarah N. Carr, et al. Int J Mol Sci. 2023 Dec;24(24). PMC10743408, F3
Automatic matches of the figure's words to Homo sapiens gene names (unchecked): IFNAR1, IFNAR2, TYK2, JAK1, STAT1, STAT2, IRF9, MX1, IFIT1, ISG15, ISG20, IFIT2, OAS2, IFIT3, RSAD2, IRF1

Caption: Mechanistic illustration of downregulation of interferon-responsive genes and JAK/STAT1/2 signaling pathway. Red arrows demonstrate lower transcript abundance in MIX-Se- compared to ISe-supplemented heifers. All transcripts included were significant via transcriptomic analysis, and an asterisk (*) indicates those transcripts that were corroborated via qPCR at p ≤ 0.05. Results of qPCR analysis for MX1 are reported in Crites et al. [34]
